Schematic depiction of the role of the retromer complex in mediating endosomal protein sorting
The retromer complex – endosomal protein recycling and beyond. Matthew N. J. Seaman. J Cell Sci. 2012 Oct 15;125(20):4693-4702. PMC3517092, F1

Schematic depiction of the role of the retromer complex in mediating endosomal protein sorting. The cargo-selective retromer complex operates in the endosome-to-Golgi retrieval pathway to sort cargo, such as CIMPR and sortilin (see ). The interaction of retromer with cargo proteins requires its recruitment to the endosomal membrane, a process that is mediated by Rab7a and Snx3. The sorting nexin (Snx) heterodimer dimer, comprising the Snx-BAR proteins Snx1 or Snx2 and Snx5 or Snx6, mediates tubule formation and links to microtubules through the p150-glued–dynein complex. The cargo-selective retromer subcomplex (Vps35–Vps29–Vps26) recruits the WASH complex, which mediates the production of branched actin networks on the surface of endosomes. The cargo-selective retromer complex together with Snx27 and the WASH complex operate in the endosome-to-cell surface recycling of the GPCR β2-adrenergic receptor and of other proteins including α5β1 integrin. Additionally, the cargo-selective retromer complex also regulates the signalling activity of another GPCR, the parathyroid hormone receptor (PTHR).

Possible Homo sapiens genes, matched automatically to the figure's text: VPS35, VPS29, SNX27, SNX3, RAB7A
